Compound: 3,5-Dibromo-L-tyrosine
KEGG compound C03224

Properties:
- Formula: C9H9Br2NO3
- Exact mass: 336.8949
- Mol weight: 338.98

Comment:
- Same as: D08659

Cross-references:
- CAS: 300-38-9
- PubChem: 6096
- ChEBI: 28335
- PDB-CCD: DBY[PDBj]
- J-GLOBAL: J193.705G
